Pathway figure: The plant innate immunity response in stomatal guard cells invokes G-protein-dependent ion channel regulation
Paper: The plant innate immunity response in stomatal guard cells invokes G-protein-dependent ion channel regulation. Wei Zhang, et al. Plant J. ;56(6):984-996. PMC2804871, F8
Text mining of the figure suggests these Homo sapiens genes: TCF23, MBTPS1, CNGA2, DND1, RPN1

Caption: A model of how proposed common signaling components in ABA and PAMP responses act to regulate guard cell K+ channels. The model is drawn based on the new information provided by this study (shown in red) and references cited in the Discussion. Note that a parsimonious model is shown; thus, if component A is known to activate both component B and component C, and component B is also known to activate component C, then the pathway is drawn as A activates B and B activates C.
